A drug

Properties:
- Formula: (C9H6NO)3. In
- Exact mass: 543.0399
- Mol weight: 547.2681

Efficacy:
- Diagnostic aid, Radioactive agent

Name of this drug: Indium In 111 oxyquinoline (USP)
KEGG drug D04526
Also called: Indium (111In) oxyquinoline solution; Indium oxine In 111 (TN)

Comment:
- Product: D04526<US>

Cross-references:
- CAS: 65389-08-4
- PubChem: 47206373
- LigandBox: D04526
